Enzyme class EC 1.11.-.-: Oxidoreductases > Acting on a peroxide as acceptor

Members:

- EC 1.11.1.-: Peroxidases
- EC 1.11.2.-: With H2O2 as acceptor, one oxygen atom of which is incorporated into the product
